Reactions and enzymes of one metabolic pathway
-  (EC 6.3.2): 6,8-dimethyl-3-oxo-4,6-decadienoyl-[acp] + L-tyrosine + ATP = pretenellin A + soluble [acyl-carrier protein] + H+ + AMP + diphosphate
   note: natural substrates, generic, protein
   ids: MetaCyc RXN-15883
-  (EC 2.3.1): S-adenosyl-L-methionine + malonyl-CoA + acetyl-CoA + soluble [acyl-carrier protein] + NADPH + H+ = 6,8-dimethyl-3-oxo-4,6-decadienoyl-[acp] + S-adenosyl-L-homocysteine + coenzyme A + CO2 + H2O + NADP+
   note: natural substrates, generic, protein
   ids: MetaCyc RXN-15885
-  (EC 1.14.19): pretenellin A + reduced [NADPH-hemoprotein reductase] + dioxygen + H+ = pretenellin B + oxidized [NADPH-hemoprotein reductase] + H2O
   note: natural substrates, generic, protein
   ids: MetaCyc RXN-15886
-  (EC 1.14.14): pretenellin B + reduced [NADPH-hemoprotein reductase] + dioxygen = tenellin + oxidized [NADPH-hemoprotein reductase] + H2O + H+
   note: natural substrates, generic, protein
   ids: MetaCyc RXN-15887
Gene names in square brackets are Swiss-Prot proteins with that EC number.

Pathway: tenellin biosynthesis (MetaCyc pathway; reactions matched in BKMS-react)